# NEO1
Type: protein
Organism: Homo sapiens
Identifier: Q92859
Protein name: Neogenin

Curated causal relations that act on it:
1. NTN1 (Netrin-1) up-regulates the activity of NEO1 by binding.
  Evidence (PMID 28245592; Homo sapiens, nervous system): Experiments have demonstrated that Neogenin also mediates Netrin-1 attractive functions. Both DCC and Neogenin are type I transmembrane receptors that belong to the immunoglobulin superfamily proteins.
2. NTN3 (Netrin-3) up-regulates the activity of NEO1 by binding.
  Evidence (PMID 28245592; Homo sapiens, nervous system): Experiments have demonstrated that Neogenin also mediates Netrin-1 attractive functions. Both DCC and Neogenin are type I transmembrane receptors that belong to the immunoglobulin superfamily proteins.
3. NTN4 (Netrin-4) up-regulates the activity of NEO1 by binding.
  Evidence (PMID 28245592; Homo sapiens, nervous system): Experiments have demonstrated that Neogenin also mediates Netrin-1 attractive functions. Both DCC and Neogenin are type I transmembrane receptors that belong to the immunoglobulin superfamily proteins.
4. Netrin (protein family: NTN3, NTN1, NTN4) up-regulates the activity of NEO1 by binding.
  Evidence (PMID 21558366; Homo sapiens, nervous system): In mammals, three secreted netrins, netrin 1, 3 and 4, and two membrane-tethered glycophosphatidylinositol (GPI)-linked (see Glossary, Box 1) netrins, netrin G1 and G2, have been identified. In mammals, receptors for the secreted netrins include deleted in colorectal cancer (DCC), the DCC paralogue neogenin, the UNC-5 homologues UNC5A-D, and Down syndrome cell adhesion molecule (DSCAM).
5. RGMA (Repulsive guidance molecule A) down-regulates the activity of NEO1 by binding.
  Evidence (PMID 18485097; Mus musculus): Netrin-1-neogenin interactions mediate chemoattractive axon guidance, while RGMa-neogenin interactions repel axons.